Organism: Homo sapiens

Regulation collected from pathway and interaction resources:
- TP53 (Cellular tumor antigen p53) activates [this gene product] [SPIKE, Wang; PMID 10891498]
- TP53 (Cellular tumor antigen p53) induces transcription of [this gene product] [DoRothEA-reviews, GEREDB, RegNetwork, TRED, DoRothEA confidence A; PMID 10891498, 11313928, 18431400]
- Binding partners, no direction known: PCBP1 [HPRD, Lit-BM-17, SPIKE; PMID 16713569, 23640898]; QKI [HPRD, SPIKE; PMID 16713569]; RNF138 [HPRD, SPIKE; PMID 16713569]

Intercellular roles and location: intracellular

Target: PCBP4
Identifier: P57723
Protein name: Poly(rC)-binding protein 4